vascular mural cell development enabled by pdgfba, pdgfrb Drer
GO-CAM causal activity model. Organism: Danio rerio.
Gene products: pdgfba, pdgfrb

Steps, upstream to downstream:
1. activity of pdgfrb [PMID 34310924]
   is causally upstream of or within step 5 (pericyte cell differentiation) [PMID 34310924]; step 4 (coronary vasculature development) [PMID 34310924]; step 3 (glomerular mesangium development) [PMID 34310924]; step 2 (vascular associated smooth muscle cell development) [PMID 34310924]
2. vascular associated smooth muscle cell development
   occurs in: brain [PMID 34310924]
3. glomerular mesangium development
   occurs in: pronephric glomerulus [PMID 34310924]
4. coronary vasculature development
   occurs in: coronary capillary [PMID 34310924]
5. pericyte cell differentiation
   occurs in: brain [PMID 34310924]
6. activity of pdgfba [PMID 34310924]
   is causally upstream of or within step 8 (vascular associated smooth muscle cell development) [PMID 34310924]; step 7 (pericyte cell differentiation) [PMID 34310924]
7. pericyte cell differentiation
   occurs in: brain [PMID 34310924]
8. vascular associated smooth muscle cell development
   occurs in: brain [PMID 34310924]